anthranilate synthase
EC 4.1.3.27
Class: Lyases > Carbon-carbon lyases > Oxo-acid-lyases
Systematic name: chorismate pyruvate-lyase (amino-accepting; anthranilate-forming)
Also called: anthranilate synthetase; chorismate lyase; chorismate pyruvate-lyase (amino-accepting); TrpDE

Reaction
  chorismate + L-glutamine = anthranilate + pyruvate + L-glutamate (overall reaction)
  (1a) L-glutamine + H2O = L-glutamate + NH3
  (1b) chorismate + NH3 = (2S)-2-amino-4-deoxychorismate + H2O
  (1c) (2S)-2-amino-4-deoxychorismate = anthranilate + pyruvate

Reactions in KEGG
  Chorismate + Ammonia <=> Anthranilate + Pyruvate + H2O (R00985)
  Chorismate + L-Glutamine <=> Anthranilate + Pyruvate + L-Glutamate (R00986)

Substrates
  chorismate; L-glutamine; H2O; NH3; (2S)-2-amino-4-deoxychorismate

Products
  anthranilate; pyruvate; L-glutamate; NH3; (2S)-2-amino-4-deoxychorismate; H2O

Pathways
  Phenylalanine, tyrosine and tryptophan biosynthesis (map00400)
  Phenazine biosynthesis (map00405)
  Metabolic pathways (map01100)
  Biosynthesis of secondary metabolites (map01110)

Comment
  The enzyme, found in plants, fungi and bacteria is composed of two parts, a glutaminase subunit and a lyase subunit. The glutaminase produces ammonia that is channeled to the lyase subunit. In the absence of the glutaminase, the lyase can convert ammonia and chorismate into anthranilate. In some organisms, this enzyme is part of a multifunctional protein, together with one or more other components of the system for the biosynthesis of tryptophan [EC 2.4.2.18 (anthranilate phosphoribosyltransferase), EC 4.1.1.48 (indole-3-glycerol-phosphate synthase), EC 4.2.1.20 (tryptophan synthase) and EC 5.3.1.24 (phosphoribosylanthranilate isomerase)].

Orthologs
  anthranilate synthase / indole-3-glycerol phosphate synthase / phosphoribosylanthranilate isomerase (TRP1, K13501)
  anthranilate synthase / indole-3-glycerol phosphate synthase (TRP3, K01656): budding yeast TRP3
  anthranilate synthase/phosphoribosyltransferase (trpGD, K13497): E. coli trpD
  anthranilate synthase component II (trpG, K01658): Arabidopsis AT1G24807, AT1G24909, AT1G25083, AT1G25155, ASB1, AT5G57890
  anthranilate synthase component I (trpE, K01657): budding yeast TRP2; Arabidopsis ASA2, AT3G55870, ASA1; E. coli trpE
  anthranilate synthase (trpEG, K13503)

History
  EC 4.1.3.27 created 1972, modified 2022

References
  Baker TI and Crawford IP. Anthranilate synthetase. Partial purification and some kinetic studies on the enzyme from Escherichia coli. J Biol Chem 241:5577-84 (1966) PMID:5333199
  Creighton TE and Yanofsky C. Chorismate to tryptophan (Escherichia coli) - anthranilate synthetase, PR transferase, PRA isomerase, InGP synthetase, tryptophan synthetase. Methods Enzymol 17A:365-380 (1970)
  Hutter R et al. Tryptophan biosynthetic genes in eukaryotic microorganisms. Annu Rev Microbiol 40:55-77 (1986) PMID:3535653
  Ito J and Yanofsky C. Anthranilate synthetase, an enzyme specified by the tryptophan operon of Escherichia coli: Comparative studies on the complex and the subunits. J Bacteriol 97:734-42 (1969) PMID:4886290
  Zalkin H and Kling D. Anthranilate synthetase. Purification and properties of component I from Salmonella typhimurium. Biochemistry 7:3566-73 (1968) PMID:4878701
  Morollo AA and Bauerle R. Characterization of composite aminodeoxyisochorismate synthase and aminodeoxyisochorismate lyase activities of anthranilate synthase. Proc Natl Acad Sci U S A 90:9983-7 (1993) PMID:8234345
  Kanno T et al. In vitro reconstitution of rice anthranilate synthase: distinct functional properties of the alpha subunits OASA1 and OASA2. Plant Mol Biol 54:11-22 (2004) PMID:15159631
